SEED subsystem: SigmaB stress responce regulation

The general stress regulons in different bacteria are controlled by the activity state of sigmaB, a transcription factor that is switched on following exposure to either physical or nutritional stress.Physical interactions between RsbU-RsbV, RsbV-RsbW, and RsbW-sigma(B) were inferred from a yeast (Saccharomyces cerevisiae) two-hybrid approach, indicating the presence of a partner-switching mechanism in the sigma(B) activation cascade. Operon comprised by sa2059-sa2058-rsbU-rsbV-rsbW-sigB genes in Staphylococcus which contains all the regulatory pathway genes and an anlogous operon in Bacilli were basic for this SS.